Biotransformation rule bt0033: Nitro -> Nitroso (EAWAG-BBD)

Aerobic Likelihood: Unlikely
EAWAG-BBD Reaction(s):
- Hexahydro-1,3,5-trinitro-1,3,5-triazine ([O-][N+](=O)N1CN(CN(C1)[N+]([O-])=O)[N+]([O-])=O) + 2NAD(P)H => Hexahydro-1-nitroso-3,5-dinitro-1,3,5-triazine ([O-][N+](=O)N1CN(CN(C1)[N+]([O-])=O)N=O) + H2O + 2NAD(P)+; catalysed by Type I nitroreductase (EC 1.6.99.1); reference: Hawari J, Halasz A, Sheremata T, Beaudet S, Groom C, Paquet L, Rhofir C, Ampleman G, Thiboutot S. Appl Environ Microbiol (2000) 66(6): 2652-7.
- Hexahydro-1,3-dinitroso-5-nitro-1,3,5-triazine ([O-][N+](=O)N1CN(CN(C1)N=O)N=O) + 2NAD(P)H => Hexahydro-1,3,5-trinitroso-1,3,5-triazine (O=NN1CN(CN(C1)N=O)N=O) + H2O + 2NAD(P)+; catalysed by Type I nitroreductase (EC 1.6.99.1); reference: Hawari J, Halasz A, Sheremata T, Beaudet S, Groom C, Paquet L, Rhofir C, Ampleman G, Thiboutot S. Appl Environ Microbiol (2000) 66(6): 2652-7.
- Hexahydro-1-nitroso-3,5-dinitro-1,3,5-triazine ([O-][N+](=O)N1CN(CN(C1)[N+]([O-])=O)N=O) + 2NAD(P)H => Hexahydro-1,3-dinitroso-5-nitro-1,3,5-triazine ([O-][N+](=O)N1CN(CN(C1)N=O)N=O) + H2O + 2NAD(P)+; catalysed by Type I nitroreductase (EC 1.6.99.1); reference: Hawari J, Halasz A, Sheremata T, Beaudet S, Groom C, Paquet L, Rhofir C, Ampleman G, Thiboutot S. Appl Environ Microbiol (2000) 66(6): 2652-7.
Enzymes whose known reactions match this rule in silico (enviLink): Type I nitroreductase (EC 1.6.99.1).